Reaction: 1-tetradecanoyl-2-6,9,12-octadecatrienoyl-sn-glycerol-3-phosphate + choline = Phosphatidylcholine(14:0/18:3(6Z,9Z,12Z)) + H2O
Not balanced or not checked.

The same reaction in each source database:
- BiGG: Choline C5H14NO + H+ + 1-tetradecanoyl-2-6,9,12-octadecatrienoyl-sn-glycerol-3-phosphate = H2O H2O + Phosphatidylcholine(14:0/18:3(6Z,9Z,12Z))

Names: Phospholipase D (14:0/18:3(6Z,9Z,12Z)) (phosphatidylcholine)

Source identifiers: BiGG PLDPC_MYRS_GLNA_c
MetaNetX MNXR162140
